4-nitro-3-cresol
Mus musculus, Comparative Toxicogenomics Database, MeSH C008636

4-nitro-3-cresol results in increased expression of protein:
- Il13, Il4, Il5, Xbp1 (PMID 35910793)
- Fas, Fasl (PMID 29307546)
- Bax (PMID 22467373)
- Il6 (PMID 36283488)

4-nitro-3-cresol results in increased expression of mRNA:
- Cyp17a1, Esr2, Hsd3b1 (PMID 35654127)
- Fas, Fasl (PMID 29307546)
- Il4, Xbp1 (PMID 35910793)
- Il6 (PMID 36283488)

4-nitro-3-cresol affects the expression of mRNA:
- Clock, Cry1, Nr1d1 (PMID 35654127)

4-nitro-3-cresol results in increased activity of protein:
- Casp3 (PMID 22467373)
- Casp8 (PMID 29307546)

4-nitro-3-cresol results in decreased expression of protein:
- Bcl2l1 (PMID 22467373)

4-nitro-3-cresol results in decreased methylation of promoter:
- Cry1 (PMID 35654127)

4-nitro-3-cresol results in decreased expression of mRNA:
- Dnmt3b (PMID 35654127)

Interactions in context:
- Quercetin inhibits the reaction [4-nitro-3-cresol results in increased expression of BAX protein] (PMID 22467373)
- Quercetin inhibits the reaction [4-nitro-3-cresol results in decreased expression of BCL2L1 protein] (PMID 22467373)
- Quercetin inhibits the reaction [4-nitro-3-cresol results in increased activity of CASP3 protein] (PMID 22467373)
- [ERF1 protein co-treated with 4-nitro-3-cresol] results in increased expression of CCL2 protein (PMID 35910793)
- XBP1 protein affects the reaction [[ERF1 protein co-treated with 4-nitro-3-cresol] results in increased expression of CCL2 protein] (PMID 35910793)
- [ERF1 protein co-treated with 4-nitro-3-cresol] results in increased expression of EPX protein (PMID 35910793)
- XBP1 protein affects the reaction [[ERF1 protein co-treated with 4-nitro-3-cresol] results in increased expression of EPX protein] (PMID 35910793)
- [4-nitro-3-cresol co-treated with ERF1 protein] results in increased phosphorylation of GATA2 protein (PMID 35910793)
- [ERF1 protein co-treated with 4-nitro-3-cresol] results in increased expression of IL13 protein (PMID 35910793)
- [ERF1 protein co-treated with 4-nitro-3-cresol] results in increased expression of IL4 mRNA (PMID 35910793)
- [ERF1 protein co-treated with 4-nitro-3-cresol] results in increased expression of IL4 protein (PMID 35910793)
- [ERF1 protein co-treated with 4-nitro-3-cresol] results in increased expression of IL5 protein (PMID 35910793)
- XBP1 protein affects the reaction [[4-nitro-3-cresol co-treated with ERF1 protein] results in increased phosphorylation of GATA2 protein] (PMID 35910793)
- XBP1 protein affects the reaction [[ERF1 protein co-treated with 4-nitro-3-cresol] results in increased expression of IL13 protein] (PMID 35910793)
- XBP1 protein affects the reaction [[ERF1 protein co-treated with 4-nitro-3-cresol] results in increased expression of IL4 protein] (PMID 35910793)
- XBP1 protein affects the reaction [[ERF1 protein co-treated with 4-nitro-3-cresol] results in increased expression of IL5 protein] (PMID 35910793)
- ESR1 protein affects the reaction [4-nitro-3-cresol results in increased expression of XBP1 protein] (PMID 35910793)
- XBP1 protein affects the reaction [4-nitro-3-cresol results in increased expression of IL13 protein] (PMID 35910793)
- XBP1 protein affects the reaction [4-nitro-3-cresol results in increased expression of IL4 protein] (PMID 35910793)
- XBP1 protein affects the reaction [4-nitro-3-cresol results in increased expression of IL5 protein] (PMID 35910793)
- RHOA protein affects the reaction [4-nitro-3-cresol results in increased expression of XBP1 mRNA] (PMID 35910793)
- RHOA protein affects the reaction [4-nitro-3-cresol results in increased expression of XBP1 protein] (PMID 35910793)
- rhosin inhibits the reaction [4-nitro-3-cresol results in increased expression of XBP1 mRNA] (PMID 35910793)
- rhosin inhibits the reaction [4-nitro-3-cresol results in increased expression of XBP1 protein] (PMID 35910793)

Effects on cell and tissue processes:
- 4-nitro-3-cresol results in increased apoptotic process, in Testis (PMID 22467373)
- Quercetin inhibits the reaction [4-nitro-3-cresol results in increased apoptotic process], in Testis (PMID 22467373)
- 4-nitro-3-cresol results in increased CD4-positive, alpha-beta T cell activation, in Lung (PMID 35910793)
- [ERF1 protein co-treated with 4-nitro-3-cresol] results in increased CD4-positive, alpha-beta T cell activation, in Lung (PMID 35910793)
- XBP1 protein affects the reaction [[ERF1 protein co-treated with 4-nitro-3-cresol] results in increased CD4-positive, alpha-beta T cell activation], in Lung (PMID 35910793)
- 4-nitro-3-cresol results in decreased epithelial structure maintenance, in Nasal Mucosa (PMID 29307546)
- benzyloxycarbonyl-valyl-alanyl-aspartyl-fluoromethane inhibits the reaction [4-nitro-3-cresol results in decreased epithelial structure maintenance], in Nasal Mucosa (PMID 29307546)
- 4-nitro-3-cresol results in decreased glutathione biosynthetic process, in Testis (PMID 22467373)
- Quercetin inhibits the reaction [4-nitro-3-cresol results in decreased glutathione biosynthetic process], in Testis (PMID 22467373)
- 4-nitro-3-cresol results in decreased glutathione peroxidase activity, in Testis (PMID 22467373)
- Quercetin inhibits the reaction [4-nitro-3-cresol results in decreased glutathione peroxidase activity], in Testis (PMID 22467373)
- 4-nitro-3-cresol results in increased hydrogen peroxide biosynthetic process, in Testis (PMID 22467373)
- Quercetin inhibits the reaction [4-nitro-3-cresol results in increased hydrogen peroxide biosynthetic process], in Testis (PMID 22467373)
- 4-nitro-3-cresol results in increased lipid catabolic process, in Testis (PMID 22467373)
- Quercetin inhibits the reaction [4-nitro-3-cresol results in increased lipid catabolic process], in Testis (PMID 22467373)
- [4-nitro-3-cresol results in decreased expression of CD4 protein results in decreased expression of FOXP3 protein] which results in increased negative regulation of regulatory T cell differentiation, in Intestines (PMID 36283488)
- 4-nitro-3-cresol affects ovarian follicle development, in Ovarian Follicle (PMID 35654127)
- 4-nitro-3-cresol results in increased positive regulation of epithelial cell apoptotic process, in Nasal Mucosa (PMID 29307546)
- 4-nitro-3-cresol results in decreased superoxide dismutase activity, in Testis (PMID 22467373)
- Quercetin inhibits the reaction [4-nitro-3-cresol results in decreased superoxide dismutase activity], in Testis (PMID 22467373)
- 4-nitro-3-cresol results in increased T cell activation, in CD4-Positive T-Lymphocytes, Cells, Cultured (PMID 35910793)
- [ERF1 protein co-treated with 4-nitro-3-cresol] results in increased T-helper 2 cell activation, in Lung (PMID 35910793)
- XBP1 protein affects the reaction [[ERF1 protein co-treated with 4-nitro-3-cresol] results in increased T-helper 2 cell activation], in Lung (PMID 35910793)
- 4-nitro-3-cresol results in increased T-helper 2 cell cytokine production, in Lung, Th2 Cells (PMID 35910793)
- [4-nitro-3-cresol results in increased T-helper 2 cell cytokine production] which results in increased expression of IL13 protein, in Lung, Th2 Cells (PMID 35910793)
- [4-nitro-3-cresol results in increased T-helper 2 cell cytokine production] which results in increased expression of IL4 protein, in Lung, Th2 Cells (PMID 35910793)
- [4-nitro-3-cresol results in increased T-helper 2 cell cytokine production] which results in increased expression of IL5 protein, in Lung, Th2 Cells (PMID 35910793)
- XBP1 protein affects the reaction [[4-nitro-3-cresol results in increased T-helper 2 cell cytokine production] which results in increased expression of IL13 protein], in Lung, Th2 Cells (PMID 35910793)
- XBP1 protein affects the reaction [[4-nitro-3-cresol results in increased T-helper 2 cell cytokine production] which results in increased expression of IL4 protein], in Lung, Th2 Cells (PMID 35910793)
- XBP1 protein affects the reaction [[4-nitro-3-cresol results in increased T-helper 2 cell cytokine production] which results in increased expression of IL5 protein], in Lung, Th2 Cells (PMID 35910793)
